MNXR150354: L-methionine:2-oxo-acid aminotransferase

Reaction: 4-methylsulfanyl-2-oxobutanoate (MNXM276) + an L-alpha-amino acid (MNXM381) = 2-Oxo acid (MNXM730326) + L-methionine (MNXM738804)
Not balanced or not checked.
EC numbers: 2.6.1.-; 2.6.1.88 (methionine transaminase)

The same reaction in each source database:
- ModelSEED rxn14382 (L-methionine:2-oxo-acid aminotransferase; L-alpha-Amino acid transaminases:using miscellaneous 2-oxoacids/L-alpha-amino acids; R08618): L-Methionine + 2-Oxo acid = 4-methylthio 2-oxobutyrate + L-Amino acid
